Relations of Homo sapiens ZNF460-AS1 in Comparative Toxicogenomics Database, through Pathway Commons

ZNF460-AS1 is affected by N(alpha)-methyl-L-tryptophan [PMID 31054353].